Piretanide (JAN/USAN/INN)
KEGG drug D01634
Also called: Arelix (TN)

Properties
Formula: C17H18N2O5S
Exact mass: 362.0936
Mol weight: 362.40

Efficacy
Diuretic, Na-K-Cl cotransporter inhibitor

Targets
SLC12A1 (NKCC2)
SLC12A2 (NKCC1)

Class
Cardiovascular agent
DG01690  Sulfonamide diuretic
DG01746  Piretanide type diuretic
DG01748  Loop diuretic
DG01746  Piretanide type diuretic

Classification
Anatomical Therapeutic Chemical (ATC) classification > C CARDIOVASCULAR SYSTEM > C03 DIURETICS > C03C HIGH-CEILING DIURETICS > C03CA Sulfonamides, plain > C03CA03 Piretanide
Drug groups > Cardiovascular agent > DG01690  Sulfonamide diuretic > DG01746  Piretanide type diuretic
Drug groups > Cardiovascular agent > DG01748  Loop diuretic > DG01746  Piretanide type diuretic
Target-based classification of drugs > Transporters > Solute carrier family > SLC12 > SLC12A1 (NKCC2)
Target-based classification of drugs > Transporters > Solute carrier family > SLC12 > SLC12A2 (NKCC1)

Comment
loop diuretic
Sulfonamide derivative
ATC code: C03CA03

Cross-references
CAS: 55837-27-9
PubChem: 7848697
LigandBox: D01634
NIKKAJI: J3.520C
